Mtf1 (metal response element binding transcription factor 1)
Mus musculus, PhosphoSitePlus regulatory sites

Protein type: C2H2-type zinc finger protein; Transcription factor
UniProt: Q07243

Modified sites with a known effect (1):
- K627 sumoylation: SVPVIIIkQEEACQC | function: molecular association, regulation | protein binding: MTF1 (induced) | note: MTF1 binds sumoylated MTF1 (disrupted by zinc treatment), gel permeation chromatography | PMID 22021037
